Relations of Homo sapiens TINAGL1 in Comparative Toxicogenomics Database, through Pathway Commons

TINAGL1 is affected by 17beta-estradiol [PMID 31614463]; N-Nitrosopyrrolidine [PMID 32234424]; Nicotine [PMID 23825647]; O-methyleugenol [PMID 32234424]; aflatoxin B1 [PMID 19770486, 32234424]; all-trans-retinoic acid [PMID 17138961]; aristolochic acid A [PMID 33212167]; benzo[a]pyrene [PMID 19770486, 21839799, 27901495, 32234424]; bisphenol A [PMID 27685785, 30816183, 31601247, 31675489, 33296240, 35381366]; butan-1-ol [PMID 29432896]; cadmium dichloride [PMID 21457566, 26472689]; calcitriol [PMID 16002434]; methylarsonous acid [PMID 23487506]; mono(2-ethylhexyl) phthalate [PMID 36695872]; paracetamol [PMID 22230336]; sunitinib [PMID 31533062]; toluene [PMID 28245982]; triclosan [PMID 30510588]; tris(2-butoxyethyl) phosphate [PMID 29024780]; valproic acid [PMID 23179753, 29154799].